Category: Diabetes Mellitus, Transient Neonatal, 1
Organism: Homo sapiens
Source: DisGeNet, disease

Members (4):
ABCC8, KCNJ11, PLAGL1, ZFP57